IL5-mediated signaling events
Source: NCI Pathway Interaction Database, through Pathway Commons. Organism: Homo sapiens.
Genes (14): CISH, CSF2RB, GRB2, IL5, IL5RA, JAK2, LYN, PIK3CA, PIK3R1, PIM1, PTPN11, SDCBP, STAT5A, STAT5B
Small molecules (2): 17beta-hydroxy-5alpha-androstan-3-one; testosterone
The pairs below are inferred automatically from reactions and complexes. Any citations are for those, not for the pair itself.

Relations between its molecules:
17beta-hydroxy-5alpha-androstan-3-one affects PIK3CA, PIK3R1 [PMID 7508938, 8223433, 9600074, 9632797, 10362354, 10585289 and 6 more].
testosterone affects PIK3CA [PMID 7508938, 8223433, 9600074, 9632797, 10362354, 10585289 and 6 more]; PIK3R1 [PMID 7508938, 8223433, 9600074, 9632797, 10362354, 10585289 and 7 more].
Each of CSF2RB, IL5, IL5RA changes the state of PIK3CA, PIK3R1 [PMID 7508938, 8223433, 9600074, 9632797, 10362354, 10585289 and 6 more]; STAT5A, STAT5B [PMID 7537213, 7720707, 8197455, 8665850, 8671609, 8977232 and 6 more].
JAK2 changes the state of PIK3CA [PMID 1375946, 1381348, 1718989, 7499247, 7499365, 7508938 and 58 more]; PIK3R1 [PMID 1375946, 1381348, 1718989, 7499247, 7499365, 7508938 and 59 more]; STAT5A [PMID 7521688, 7537213, 7608147, 7720707, 7744007, 8197455 and 182 more]; STAT5B [PMID 7521688, 7537213, 7608147, 7720707, 7744007, 8197455 and 51 more].
Each of CSF2RB, IL5, IL5RA controls phosphorylation of STAT5A, STAT5B [PMID 7537213, 7720707, 8671609, 8977232, 9389692, 11238105 and 2 more].
JAK2 controls phosphorylation of STAT5A [PMID 7537213, 7720707, 8671609, 8977232, 9153303, 9389692 and 147 more]; STAT5B [PMID 7537213, 7720707, 8671609, 8977232, 9153303, 9389692 and 15 more].
Each of CSF2RB, IL5, IL5RA, JAK2 controls transport of PIK3CA, PIK3R1 [PMID 7508938, 8223433, 9600074, 9632797, 10362354, 10585289 and 6 more].
Each of STAT5A, STAT5B controls expression of CISH [PMID 8665850, 11245630, 11867689, 14627821, 27423467]; PIM1 [PMID 8665850, 10469654, 11867689, 15498859, 15528381, 19345670 and 3 more].
Found in complexes with one another: CSF2RB, GRB2, IL5, IL5RA, JAK2, PTPN11 [PMID 8943348, 9516124, 12039028, 14564341, 14681455, 15541651 and 4 more].
Found in complexes with one another: CSF2RB, IL5, IL5RA, LYN.
Found in complexes with one another: IL5, IL5RA, SDCBP.
Found in complexes with one another: PIK3CA, PIK3R1 [PMID 10372961, 10508235, 11114738, 13678960, 14681455, 15689573 and 7 more].